Organism: Shewanella pealeana (strain ATCC 700345 / ANG-SQ1)

Sub-pathway: 2-hydroxy-3-oxobutyl phosphate from D-ribulose 5-phosphate
Step 1 of 1: 3,4-dihydroxy-2-butanone 4-phosphate synthase, gene ribB (Spea_0131), UniProt A8GYS3, EC 4.1.99.12
  D-ribulose 5-phosphate = (2S)-2-hydroxy-3-oxobutyl phosphate + formate + H(+) [RHEA:18457]
  Cofactors: Mg(2+), Mn(2+)
  Evidence for the pathway: by sequence model

Sub-pathway: 5-amino-6-(D-ribitylamino)uracil from GTP
Step 1 of 4: GTP cyclohydrolase-2, gene ribA (Spea_2616), UniProt A8H5U9, EC 3.5.4.25
  GTP + 4 H2O = 2,5-diamino-6-hydroxy-4-(5-phosphoribosylamino)-pyrimidine + formate + 2 phosphate + 3 H(+) [RHEA:23704]
  Cofactors: Zn(2+)
  Evidence for the pathway: by sequence model

Sub-pathway: riboflavin from 2-hydroxy-3-oxobutyl phosphate and 5-amino-6-(D-ribitylamino)uracil
Step 1 of 2: 6,7-dimethyl-8-ribityllumazine synthase, gene ribH (Spea_1165), UniProt A8H1Q5, EC 2.5.1.78
  (2S)-2-hydroxy-3-oxobutyl phosphate + 5-amino-6-(D-ribitylamino)uracil = 6,7-dimethyl-8-(1-D-ribityl)lumazine + phosphate + 2 H2O + H(+) [RHEA:26152]
  Function: Catalyzes the formation of 6,7-dimethyl-8-ribityllumazine by condensation of 5-amino-6-(D-ribitylamino)uracil with 3,4-dihydroxy-2-butanone 4-phosphate. This is the penultimate step in the biosynthesis of riboflavin.
  Evidence for the pathway: by sequence model

Pathway: riboflavin biosynthesis (cofactor biosynthesis) in Shewanella pealeana (strain ATCC 700345 / ANG-SQ1).
